Caption: The H/N-Ras spatial cycle uses an acylation cycle and vectorial transport to maintain localization and counter entropy increase. (A) Golgi-confined palmitoylation of Ras and transport to the PM through the secretory pathway, account for enrichment of H/N-Ras at the Golgi and PM, respectively. This palmitoylated Ras will slowly redistribute to all membranes (leakage). Ubiquitous depalmitoylation by thioesterases, such as APT1, converts mislocalized palmitoylated Ras to the fast-diffusing solely farnesylated form. Diffusion increases the probability of a Golgi encounter, in which it is (re)-palmitoylated and transported to the PM through the secretory pathway. (B) Perturbation of the spatial cycle through thioesterase inhibition, leads to eventual leakage from the PM, and equilibrium binding of palmitoylated Ras on all cellular membranes, effectively diluting Ras on the plasma membrane and attenuating its signalling response.
Paper: Spatial cycles in G-protein crowd control. Nachiket Vartak, et al. EMBO J. 2010 Aug 18;29(16):2689-2699. PMC2924655, F4
Pathway figure: The H/N-Ras spatial cycle uses an acylation cycle and vectorial transport to maintain localization and counter entropy increase
